MNXR205200: reaction in the MetaNetX namespace

Reaction: CMP + IV3-a-Neu5Ac-Lc4Cer ((Gal)2 (Glc)1 (GlcNAc)1 (Neu5Ac)1 (Cer)1) = CMP-N-acetyl-beta-neuraminate + Lc4Cer
Not balanced or not checked.

The same reaction in each source database:
- VMH HMR_0861: CMP-N-acetyl-beta-neuraminate(2-) + Lc4Cer => CMP + IV3-a-Neu5Ac-Lc4Cer ((Gal)2 (Glc)1 (GlcNAc)1 (Neu5Ac)1 (Cer)1)
